Pathway figure: Construction of isobutanol and isobutyl acetate ester production strains
Paper: Metabolic engineering of Pichia pastoris for production of isobutanol and isobutyl acetate. Wiparat Siripong, et al. Biotechnol Biofuels. 2018;11:1. PMC5757298, F4

Caption: Construction of isobutanol and isobutyl acetate ester production strains. The individual genes in the keto-acid degradation and l-valine biosynthetic pathways together were linked together with the other members of the same pathway to create separate modules. For example, in the strain PP110 (a), LlkivD and ScADH7 were linked together by self-cleaving 2A peptide sequence and placed behind the GAP promoter in the integrative expression plasmid, pGAP-Z; Ilv2, Ilv5 and Ilv3 (all from S. cerevisiae) were also linked together by self-cleaving 2A peptide sequence and placed behind the GAP promoter in the integrative expression plasmid, pGAP-Hyg. The individual constructs were sequentially integrated into the yeast genome to create PP110. Similarly, in the isobutanol producer strain PP300 (b), LlkivD and ScADH7 were linked together by self-cleaving 2A peptide sequence and placed behind the GAP promoter in the integrative expression plasmid, pGAP-Z; PpIlv6 and PpIlv2 were linked together by self-cleaving 2A peptide sequence and placed behind the GAP promoter in the integrative expression plasmid, pGAP-Neo; PpIlv5 and PpIlv3, were also linked together by self-cleaving 2A peptide sequence and placed behind the GAP promoter in the integrative expression plasmid, pGAP-Hyg. The individual constructs were sequentially integrated into the yeast genome to create PP300
